Upregulated, Spindle assembly checkpoint protein Mad2-oocyte leads to Increased, Chromosome misseggregation
Key event relationship 699, AOP-Wiki
Upstream event: Upregulated, Spindle assembly checkpoint protein Mad2-oocyte
Downstream event: Increased, Chromosome misseggregation

Part of:
- Cyclooxygenase inhibition leading to reproductive dysfunction via interference with spindle assembly checkpoint (AOP 103)